NR2C1: pathway-derived functional interactions
Reactome functional interaction network. Organism: Homo sapiens.

- NR2C1 inhibits (-) and is acted on by [activation, inhibition] AR.
- NR2C1 is acted on by [catalysis] PIAS1.
- NR2C1 is acted on by [expression control] CTCF.
- NR2C1 is functionally linked, without direction, to [same complex, shared input] HDAC3, MED1, NCOR1, NCOR2.
- NR2C1 is functionally linked, without direction, to [shared input] SUMO1, UBE2I.